Decreased sperm quantity or quality in the adult, Decreased fertility leads to decreased, Fertility
Key event relationship 1650, AOP-Wiki
Upstream event: Decreased sperm quantity or quality in the adult, Decreased fertility
Downstream event: decreased, Fertility

Part of:
- Glucocorticoid Receptor (GR) Mediated Adult Leydig Cell Dysfunction Leading to Decreased Male Fertility (AOP 64)